FPR1
Type: protein
Organism: Homo sapiens
Identifier: P21462
Protein name: N-formyl peptide receptor 1

Curated causal relations that act on it:
- ANXA1 (Annexin A1) up-regulates the activity of FPR1 by binding.
  Evidence (PMID 15187149; Homo sapiens, HEK-293 cell): We show that the mimetic N-terminal annexin 1 peptide Ac1-25 is able to activate and desensitize not only FPR but also FPRL1 and FPRL2.
- N-formyl-L-methionyl-L-leucyl-L-phenylalanine (small molecule) up-regulates the activity of FPR1 by chemical activation.
  Evidence (PMID 31160049; Homo sapiens, HEK-293A cell; Ligand-GPCR dataset): Here we systematically quantified ligand-induced interactions between 148 GPCRs and all 11 unique G alpha subunit C-termini. For each receptor, we probed chimeric G alpha subunit activation via a transforming growth factor-alpha (TGF alpha) shedding response in HEK293 cells lacking endogenous Gq/11- and G12/13- signaling.   We defined positive coupling if any member of the subfamily scored LogRAi ≥ -1 and negative coupling if all of the members scored LogRAi < -1 (Figure 3A-B). ROC analysis gives AUC = 0.78 (Figure S4A) when considering high-confidence known coupling data and suggested a threshold of LogRAi ≥ -1.0 for defining true couplings.   The score associated to this interaction has a LogRAi ≥ -1.0.
- GRK2 (G protein-coupled receptor kinase 2) down-regulates the activity of FPR1 by phosphorylation at Thr331 (LTEDSTQtSDTATNS), Thr334 (DSTQTSDtATNSTLP), Thr329 (RALTEDStQTSDTAT), Thr339 (SDTATNStLPSAEVE), Ser328 (ERALTEDsTQTSDTA), Ser332 (TEDSTQTsDTATNST), Thr336 (TQTSDTAtNSTLPSA).
  Evidence (PMID 7836371; in vitro): Kinetic studies demonstrated that GRK2 has a Km for the carboxyl-terminal domain of the FPR of approximately 1.5 microM and that denaturation of the substrate results in an almost complete loss of phosphorylation [ ] simultaneous substitution of the upstream Ser328, Thr329, Thr331, and Ser332 or merely the Ser328 and Thr329 residues resulted in an approximately 80% reduction in phosphorylation.
  Evidence (PMID 7836371; in vitro): Phosphorylation of the FPR carboxyl terminus by GRK2 is the result of a high affinity interaction and proceeds in a hierarchical manner. sequential mechanism of phosphorylation beginning with residues 328 and/or 329, followed by residues 331 and/or 332, and finally residues 334 through 339. Attenuation of receptor-mediated signal amplification in response to external stimuli, an essential step in the balance of cellular activation, may be mediated by receptor phosphorylation.